# UDP-L-rhamnose:kaempferol 3-O-rhamnosyltransferase
KEGG reaction R09802

Equation:
Kaempferol + UDP-L-rhamnose <=> Afzelin + UDP

Compounds:
  UDP (C00015, C9H14N2O12P2)
  UDP-L-rhamnose (C02199, C15H24N2O16P2)
  Kaempferol (C05903, C15H10O6)
  Afzelin (C16911, C21H20O10)

Substrate-product pairs:
  UDP / UDP-L-rhamnose (RC00005)
  Kaempferol / Afzelin (RC00171)

Pathways:
  Flavone and flavonol biosynthesis (map00944)

Enzymes:
  (EC 2.4.1.-)

Orthologs:
  flavonol-3-O-rhamnosyltransferase (UGT78D1, K15787): Arabidopsis UGT78D1

Comment:
  flavonol-3-O-rhamnosyltransferase

Cross-references:
  RHEA: 61167
